(Z)-2-methylureidoacrylate (cpd38463) in ModelSEED biochemistry

formula C5H7N2O3, charge -1; SMILES C/C(=C/NC(N)=O)C(=O)[O-]; InChIKey XHTOIFCGKIBYRK-IHWYPQMZSA-M

Synonyms: (2Z)-3-(carbamoylamino)-2-methylacrylate; (2Z)-3-(carbamoylamino)-2-methylprop-2-enoate

MetaCyc CPD-22331; ChEBI 143783

Formed in:
- NADH + O2 + Thymine + FMNH2 => H2O + NAD + FMN + (Z)-2-methylureidoacrylate (rxn50013)
- Thymine + FMN-N(5)-peroxide <=> H+ + (Z)-2-methylureidoacrylate + FMN-N(5)-oxide (rxn55244)
Consumed in:
- H2O + (Z)-2-methylureidoacrylate => H+ + Carbamate + (Z)-2-methylaminoacrylate (rxn50012)
- H2O + H+ + (Z)-2-methylureidoacrylate => CO2 + NH3 + (Z)-2-methylaminoacrylate (rxn51571)